hsa-miR-8070
Homo sapiens, miRTarBase

Content: experimentally tested microRNA to target interactions; genes are those of the organism named

Weak evidence from HITS-CLIP, PMID 19536157 (3):
C19orf47, COL19A1, TPCN2

Weak evidence from HITS-CLIP, PMID 23313552 (7):
- CLIP1 (CAP-Gly domain containing linker protein 1)
- COPB2 (coat protein complex I subunit beta 2)
- CHST2 (carbohydrate sulfotransferase 2)
- ZBTB7A (zinc finger and BTB domain containing 7A)
- MYO1F (myosin IF)
- ZNF682 (zinc finger protein 682)
- COL4A1 (collagen type IV alpha 1 chain)

Weak evidence from HITS-CLIP, PMID 23824327 (15):
AAK1 ATM BCL11B CCDC69 DNAAF10 EMP2 IRGQ KRABD3 NPR1 PRRG3 RBBP4 TNFRSF13C TNS3 TRIM65 ZNF786

Weak evidence from HITS-CLIP, PMID 27418678 (5):
CLDN19, PRELID2, DSG3, FAM241A, TSC22D2

Weak evidence from PAR-CLIP, PMID 20371350 (8):
- BLTP3A (bridge-like lipid transfer protein family member 3A)
- ZNF181 (zinc finger protein 181)
- LRIG2 (leucine rich repeats and immunoglobulin like domains 2)
- RPS21 (ribosomal protein S21)
- NUFIP2 (nuclear FMR1 interacting protein 2)
- ZNF791 (zinc finger protein 791)
- QRFPR (pyroglutamylated RFamide peptide receptor)
- SMIM13 (small integral membrane protein 13)

Weak evidence from PAR-CLIP, PMID 21572407 (6):
SMARCA5 LIN28B INTS2 PROX1 CLN8 COLEC10

Weak evidence from PAR-CLIP, PMID 22012620 (5):
- DBN1 (drebrin 1)
- HNRNPA1 (heterogeneous nuclear ribonucleoprotein A1)
- KDM3B (lysine demethylase 3B)
- PORCN (porcupine O-acyltransferase)
- SMG1 (SMG1 nonsense mediated mRNA decay associated PI3K related kinase)

Weak evidence from PAR-CLIP, PMID 22100165 (4):
ABHD15 RNASEL CFAP97D1 TRIM5

Weak evidence from PAR-CLIP, PMID 23446348 (5):
RPP14, ADAP1, LRRC58, KCTD11, NCAPD2

Weak evidence from PAR-CLIP, PMID 23592263 (9):
- MRPS21 (mitochondrial ribosomal protein S21)
- ALDH9A1 (aldehyde dehydrogenase 9 family member A1)
- CD81 (CD81 molecule)
- SEC22C (SEC22 homolog C, vesicle trafficking protein)
- TM4SF1 (transmembrane 4 L six family member 1)
- SON (SON DNA and RNA binding protein)
- YWHAG (tyrosine 3-monooxygenase/tryptophan 5-monooxygenase activation protein gamma)
- ZNF12 (zinc finger protein 12)
- TNRC6A (trinucleotide repeat containing adaptor 6A)

Weak evidence from PAR-CLIP, PMID 24398324 (1):
- RAB25 (RAB25, member RAS oncogene family)

Weak evidence from PAR-CLIP, PMID 26701625 (4):
- MYH9 (myosin heavy chain 9)
- RASSF4 (Ras association domain family member 4)
- TOMM40L (translocase of outer mitochondrial membrane 40 like)
- ZFP36L1 (ZFP36 like 1 zinc finger CCCH-type)

Weak evidence from PAR-CLIP, PMID 27292025 (1):
HCCS
